Possible Homo sapiens genes, matched automatically to the figure's text: SPPL2A, GATA2, IRF1, CD40, IL23R, JAK2, TYK2, ISG15, STAT4, IRF8, JAK1, ZNFX1, STAT1

Caption: Overview of MSMD. The proteins encoded by genes that have been implicated in MSMD are shown in either dark blue (isolated MSMD) or light blue (syndromic MSMD). Mutations in these genes can result in a disruption of this pathway, leading to reduced immunity against mycobacteria and severe, persistent, unusual, and/or recurrent (SPUR) disease presentations.10,11
Paper: Clinical recommendations for diagnosis and management of Mendelian susceptibility to mycobacterial disease in resource-limited settings. Helena Cornelissen, et al. J Allergy Clin Immunol Glob. 2025 Nov;4(4). PMC12492193, F1
Pathway figure: The proteins encoded by genes implicated in Mendelian susceptibility to mycobacterial disease (MSMD)
